Glycation End Products, Advanced
Homo sapiens, Comparative Toxicogenomics Database, MeSH D017127

Glycation End Products, Advanced results in increased expression of protein:
- SLC2A1, SLC2A4, TXNIP (PMID 37632267)

Glycation End Products, Advanced results in increased activity of protein:
- CASP3 (PMID 37632267)

Glycation End Products, Advanced results in increased expression of mRNA:
- TXNIP (PMID 37632267)

Interactions in context:
- Deoxyglucose affects the reaction [TXNIP protein affects the reaction [Glycation End Products, Advanced results in increased activity of CASP3 protein]] (PMID 37632267)
- TXNIP protein affects the reaction [Glycation End Products, Advanced results in increased activity of CASP3 protein] (PMID 37632267)
- TXNIP protein affects the reaction [Glycation End Products, Advanced results in increased expression of SLC2A1 protein] (PMID 37632267)
- TXNIP protein affects the reaction [Glycation End Products, Advanced results in increased expression of SLC2A4 protein] (PMID 37632267)

Effects on cell and tissue processes:
- Deoxyglucose affects the reaction [TXNIP protein affects the reaction [Glycation End Products, Advanced results in increased apoptotic process]], in Nucleus Pulposus, Cells, Cultured (PMID 37632267)
- Glycation End Products, Advanced results in increased apoptotic process, in Nucleus Pulposus, Cells, Cultured (PMID 37632267)
- TXNIP protein affects the reaction [Glycation End Products, Advanced results in increased apoptotic process], in Nucleus Pulposus, Cells, Cultured (PMID 37632267)
- Deoxyglucose affects the reaction [TXNIP protein affects the reaction [Glycation End Products, Advanced results in decreased cellular metabolic process]], in Nucleus Pulposus, Cells, Cultured (PMID 37632267)
- Glycation End Products, Advanced results in decreased cellular metabolic process, in Nucleus Pulposus, Cells, Cultured (PMID 37632267)
- TXNIP protein affects the reaction [Glycation End Products, Advanced results in decreased cellular metabolic process], in Nucleus Pulposus, Cells, Cultured (PMID 37632267)
- Deoxyglucose affects the reaction [TXNIP protein affects the reaction [[Glycation End Products, Advanced results in decreased glycolytic process] which results in decreased abundance of Adenosine Triphosphate]], in Nucleus Pulposus, Cells, Cultured (PMID 37632267)
- Glycation End Products, Advanced results in decreased glycolytic process, in Nucleus Pulposus, Cells, Cultured (PMID 37632267)
- [Glycation End Products, Advanced results in decreased glycolytic process] which results in decreased abundance of Adenosine Triphosphate, in Nucleus Pulposus, Cells, Cultured (PMID 37632267)
- TXNIP protein affects the reaction [Glycation End Products, Advanced results in decreased glycolytic process], in Nucleus Pulposus, Cells, Cultured (PMID 37632267)
- TXNIP protein affects the reaction [[Glycation End Products, Advanced results in decreased glycolytic process] which results in decreased abundance of Adenosine Triphosphate], in Nucleus Pulposus, Cells, Cultured (PMID 37632267)
